N-acetylneuraminate degradation in Brucella suis biovar 1 (strain 1330)

Class: Amino-sugar metabolism

Sub-pathway: D-fructose 6-phosphate from N-acetylneuraminate
Step 2 of 5: Bifunctional enzyme NanE/NanK, gene nanEK (BRA0411), UniProt Q8FWN5, EC 5.1.3.9, 2.7.1.60
  an N-acyl-D-mannosamine 6-phosphate => an N-acyl-D-glucosamine 6-phosphate [RHEA:23932]
  aldehydo-N-acetyl-D-mannosamine 6-phosphate => N-acetyl-D-glucosamine 6-phosphate [RHEA:25257]
  an N-acyl-D-mannosamine + ATP = an N-acyl-D-mannosamine 6-phosphate + ADP + H(+) [RHEA:23832]
  Function: Epimerase involved in the degradation of sialic acid. Converts N-acetylmannosamine-6-phosphate (ManNAc-6-P) to N-acetylglucosamine-6-phosphate (GlcNAc-6-P).
  Function: Catalyzes the phosphorylation of N-acetylmannosamine (ManNAc) to ManNAc-6-P.
Step 3 of 5: Bifunctional enzyme NanE/NanK, gene nanEK (BRA0411), UniProt Q8FWN5, EC 5.1.3.9, 2.7.1.60
  an N-acyl-D-mannosamine 6-phosphate => an N-acyl-D-glucosamine 6-phosphate [RHEA:23932]
  aldehydo-N-acetyl-D-mannosamine 6-phosphate => N-acetyl-D-glucosamine 6-phosphate [RHEA:25257]
  an N-acyl-D-mannosamine + ATP = an N-acyl-D-mannosamine 6-phosphate + ADP + H(+) [RHEA:23832]
  Function: Epimerase involved in the degradation of sialic acid. Converts N-acetylmannosamine-6-phosphate (ManNAc-6-P) to N-acetylglucosamine-6-phosphate (GlcNAc-6-P).
  Function: Catalyzes the phosphorylation of N-acetylmannosamine (ManNAc) to ManNAc-6-P.
